ASTN2 (Homo sapiens): relations recorded in Comparative Toxicogenomics Database
Gene-to-gene relations here were derived automatically, often by joining two papers through a shared chemical. They need not mean that one gene acts on the other.

ASTN2 has its expression controlled by NOG [PMID 27188386].
ASTN2 is affected by 17beta-estradiol [PMID 22574217]; 4,4'-sulfonyldiphenol [PMID 31601247]; 5-aza-2'-deoxycytidine [PMID 23300844]; CGP 52608 [PMID 28238834]; Copper [PMID 20971185]; Resveratrol [PMID 23557933]; acetylsalicylic acid [PMID 11906190]; acrylamide [PMID 32763439]; aflatoxin B1 [PMID 20106945, 21632981, 27153756, 30157460]; all-trans-retinoic acid [PMID 23724009]; aristolochic acid A [PMID 33212167]; benzo[a]pyrene [PMID 20106945, 21632981, 22316170, 27901495, 30157460]; benzo[e]pyrene [PMID 30157460]; bisphenol A [PMID 20678512, 25594700, 31601247]; cadmium dichloride [PMID 21457566]; chloroacetaldehyde [PMID 25596134]; cisplatin [PMID 23300844, 25596134, 27594783]; clodronic acid [PMID 25596134]; copper(II) sulfate [PMID 19549813]; cyclosporin A [PMID 25562108, 25596134]; dioxygen [PMID 25596134]; dorsomorphin [PMID 27188386]; doxorubicin [PMID 29803840]; ethyl methanesulfonate [PMID 23649840]; fonofos [PMID 22847954].
ASTN2 is affected by formaldehyde [PMID 23649840]; fulvestrant [PMID 31601247]; hydrogen peroxide [PMID 20044591]; methapyrilene [PMID 30157460]; methyl methanesulfonate [PMID 23649840]; nickel atom [PMID 24768652, 25583101]; panobinostat [PMID 26272509, 27188386]; paracetamol [PMID 29067470]; parathion [PMID 22847954]; propanal [PMID 26079696]; sodium arsenite [PMID 28589171]; sunitinib [PMID 31533062]; terbufos [PMID 22847954]; testosterone enanthate [PMID 17440010]; trichostatin A [PMID 24935251]; valproic acid [PMID 19101580, 23179753, 24383497, 24935251, 25192806, 25979313 and 3 more].
ASTN2 is in a complex with RORA.